Drug: Tetracycline hydrochloride (JP18/USP)
KEGG drug D02122
Also called: Bristacycline (TN)

## Properties
Formula: C22H24N2O8. HCl
Exact mass: 480.1299
Mol weight: 480.89

## Efficacy
Antibacterial, Amebicide, Antirickettsial, Protein biosynthesis inhibitor

## Diseases
Rocky Mountain spotted fever
Typhus group infections
Q fever
Psittacosis
Trachoma
Lymphogranuloma venereum
Granuloma inguinale
Relapsing fever
Bartonellosis
Chancroid
Tularemia
Plague
Cholera
Brucellosis
Infections due to Campylobacter fetus
Amebiasis
Severe acne
Syphilis
Yaws
Vincent's infection
Anthrax
Actinomycosis

## Targets
30S ribosomal subunit

## Pathways of the targets
Ribosome (ko03010)

## Class
Antibacterial
DG01197  Tetracycline antibiotic

## Classification
Anatomical Therapeutic Chemical (ATC) classification > A ALIMENTARY TRACT AND METABOLISM > A01 STOMATOLOGICAL PREPARATIONS > A01A STOMATOLOGICAL PREPARATIONS > A01AB Antiinfectives and antiseptics for local oral treatment > A01AB13 Tetracycline
Anatomical Therapeutic Chemical (ATC) classification > D DERMATOLOGICALS > D06 ANTIBIOTICS AND CHEMOTHERAPEUTICS FOR DERMATOLOGICAL USE > D06A ANTIBIOTICS FOR TOPICAL USE > D06AA Tetracycline and derivatives > D06AA04 Tetracycline
Anatomical Therapeutic Chemical (ATC) classification > J ANTIINFECTIVES FOR SYSTEMIC USE > J01 ANTIBACTERIALS FOR SYSTEMIC USE > J01A TETRACYCLINES > J01AA Tetracyclines > J01AA07 Tetracycline
Anatomical Therapeutic Chemical (ATC) classification > S SENSORY ORGANS > S01 OPHTHALMOLOGICALS > S01A ANTIINFECTIVES > S01AA Antibiotics > S01AA09 Tetracycline
Anatomical Therapeutic Chemical (ATC) classification > S SENSORY ORGANS > S02 OTOLOGICALS > S02A ANTIINFECTIVES > S02AA Antiinfectives > S02AA08 Tetracycline
Anatomical Therapeutic Chemical (ATC) classification > S SENSORY ORGANS > S03 OPHTHALMOLOGICAL AND OTOLOGICAL PREPARATIONS > S03A ANTIINFECTIVES > S03AA Antiinfectives > S03AA02 Tetracycline
USP drug classification > Antibacterials > Tetracyclines > Tetracycline
Therapeutic category of drugs in Japan > 2  Agents affecting individual organs > 23  Digestive organ agents > 239  Miscellaneous > 2399  Others
Therapeutic category of drugs in Japan > 2  Agents affecting individual organs > 26  Epidermides > 263  Suppurative dermatosis agents > 2634  Antibiotics for external use
Therapeutic category of drugs in Japan > 6  Agents against pathologic organisms and parasites > 61  Antibiotics > 615  Acting mainly on gram-positive bacteria, gram-negative bacteria, rickettsia and chlamydia > 6152  Tetracycline antibiotics
Classification of Japanese OTC drugs > Agents for integumentary system > 56 Purulent skin remedies
Risk category of Japanese OTC drugs > Second-class OTC drugs > Inorganic and organic chemicals > Tetracycline
Drug groups > Antibacterial > DG01197  Tetracycline antibiotic > DG00005  Tetracycline
Drug classes > Antibacterial > DG01197  Tetracycline antibiotic
Antimicrobials > Antibacterials > Protein biosynthesis inhibitor > Tetracycline
Drugs listed in the Japanese Pharmacopoeia > Chemicals

## Comment
Therapeutic category: 2399 2634 6152
ATC code: A01AB13 D06AA04 J01AA07 S01AA09 S02AA08 S03AA02
Chemical structure group: DG00005
Product (DG00005): D02122<JP/US>
Product (mixture): D04865<JP> D10245<US>

## Cross-references
CAS: 64-75-5
PubChem: 7849183
LigandBox: D02122
NIKKAJI: J231.288C
